# GABPA (GA binding protein transcription factor subunit alpha)

Organism: Homo sapiens
Source: CollecTRI
Content: signed transcription factor to target gene interactions collected from curated and text-mined resources

Activated targets (47):
- ABCC1 (ATP binding cassette subfamily C member 1 (ABCC1 blood group)): GEREDB (sign from the factor's usual mode); PMID 17003472
- ACHE (acetylcholinesterase (Yt blood group)): TFactS
- AR (androgen receptor): ExTRI (sign from the factor's usual mode); PMID 24753418
- AURKA (aurora kinase A): ExTRI, GEREDB; PMID 11790771
- BRCA1 (BRCA1 DNA repair associated): ExTRI, GEREDB; PMID 10773883
- CD79A (CD79a molecule): ExTRI, TFactS; PMID 14500810
- CHRND (cholinergic receptor nicotinic delta subunit): GEREDB; PMID 9606190
- CHRNE (cholinergic receptor nicotinic epsilon subunit): TFactS
- COX4I1 (cytochrome c oxidase subunit 4I1): TFactS
- CYP2B6 (cytochrome P450 family 2 subfamily B member 6): ExTRI (sign from the factor's usual mode); PMID 8751713
- CYP7B1 (cytochrome P450 family 7 subfamily B member 1): ExTRI (sign from the factor's usual mode); PMID 19729835
- DLD (dihydrolipoamide dehydrogenase): TFactS
- ELANE (elastase, neutrophil expressed): TFactS
- ERBB2 (erb-b2 receptor tyrosine kinase 2): TRRUST (sign from the factor's usual mode); PMID 7914192
- F9 (coagulation factor IX): GEREDB (sign from the factor's usual mode); PMID 8628259
- GFI1 (growth factor independent 1 transcriptional repressor): ExTRI (sign from the factor's usual mode); PMID 21705494
- HGS (hepatocyte growth factor-regulated tyrosine kinase substrate): ExTRI (sign from the factor's usual mode); PMID 9857059
- IL10 (interleukin 10): CytReg; PMID 21454555
- IL16 (interleukin 16): CytReg, ExTRI; PMID 9990060
- IL2 (interleukin 2): ExTRI (sign from the factor's usual mode); PMID 19116932
- IL2RB (interleukin 2 receptor subunit beta): TFactS
- IL7R (interleukin 7 receptor): ExTRI, GEREDB (sign from the factor's usual mode); PMID 18390712
- ITGB2 (integrin subunit beta 2): TFactS
- LIG4 (DNA ligase 4): ExTRI, NTNU curated; PMID 20139079
- OXTR (oxytocin receptor): ExTRI, NTNU curated, TRRUST; PMID 10218980
- POLA1 (DNA polymerase alpha 1, catalytic subunit): TFactS; PMID 11004506
- POU5F1 (POU class 5 homeobox 1): GEREDB (sign from the factor's usual mode); PMID 17194449
- PRDX5 (peroxiredoxin 5): ExTRI (sign from the factor's usual mode); PMID 17937766
- PRL (prolactin): ExTRI (sign from the factor's usual mode); PMID 12618435
- PSEN1 (presenilin 1): ExTRI, GOA; PMID 12750007
- PSMB5 (proteasome 20S subunit beta 5): TFactS
- PYCARD (PYD and CARD domain containing): ExTRI (sign from the factor's usual mode); PMID 19324871
- RB1 (RB transcriptional corepressor 1): ExTRI (sign from the factor's usual mode); PMID 16738312
- ROBO4 (roundabout guidance receptor 4): GEREDB (sign from the factor's usual mode); PMID 19421232
- RPS3A (ribosomal protein S3A): TRRUST (sign from the factor's usual mode); PMID 12463423
- SERINC3 (serine incorporator 3): GEREDB; PMID 19324871
- SKP2 (S-phase kinase associated protein 2): ExTRI (sign from the factor's usual mode); PMID 12907639
- SULT1A1 (sulfotransferase family 1A member 1): GOA; PMID 24136195
- SULT1A3 (sulfotransferase family 1A member 3): GOA; PMID 24136195
- SYVN1 (synoviolin 1): ExTRI, NTNU curated; PMID 19116932
- TNC (tenascin C): ExTRI, NTNU curated; PMID 10618716
- TOMM70 (translocase of outer mitochondrial membrane 70): DoRothEA-A, HTRI, TRRUST; PMID 17167546
- TPO (thyroid peroxidase): ExTRI (sign from the factor's usual mode); PMID 9111044
- TSHR (thyroid stimulating hormone receptor): TFactS
- UTRN (utrophin): ExTRI, GEREDB, TFactS; PMID 10359616, 11755781, 11997063
- VEGFA (vascular endothelial growth factor A): GEREDB (sign from the factor's usual mode); PMID 19421232
- ZNF205 (zinc finger protein 205): TRRUST (sign from the factor's usual mode); PMID 22306510

Repressed targets (1):
- UHMK1 (U2AF homology motif kinase 1): ExTRI, GEREDB; PMID 17726090
